MFN2: innate immunity interactions
Curated in InnateDB. Organism: Homo sapiens.

MAVS interacts with MFN2 (physical association). anti bait coimmunoprecipitation, kidney cell line, PMID 19690333; anti tag coimmunoprecipitation, epithelial cell, cervical cancer cell line, PMID 20661427; affinity chromatography technology, PMID 20661427
SMAD2 interacts with MFN2 (physical association). tandem affinity purification, keratinocyte, keratinocyte cell line, PMID 18729074